A KEGG ortholog group

Pathways
  Vasopressin-regulated water reabsorption (map04962)

Functional classification
  KEGG Orthology (KO) > Brite Hierarchies > Protein families: signaling and cellular processes > Transporters
  Transporters > Other transporters > Aquaporins and small neutral solute transporters > Aquaglyceroporins or glycerol-uptake facilitators

The ortholog described above: aquaporin-3
KEGG ortholog K09876
Symbol: AQP3

Genes in model organisms
  Homo sapiens (human): AQP3
  Mus musculus (house mouse): Aqp3
  Rattus norvegicus (rat): Aqp3
  Danio rerio (zebrafish): aqp3a, aqp3b

Cross-references
  GO: 0015250
  TC: 1.A.8.9

References
  Echevarria M et al. Cloning and expression of AQP3, a water channel from the medullary collecting duct of rat kidney. Proc Natl Acad Sci U S A 91:10997-1001 (1994) PMID:7526388
  Ishibashi K et al. Aquaporin water channels in mammals. Clin Exp Nephrol 13:107-17 (2009) doi:10.1007/s10157-008-0118-6
